Doxazosin
organism not stated, Comparative Toxicogenomics Database, MeSH D017292

Interactions in context:
- Doxazosin binds to and results in decreased activity of ADRA1A protein (PMID 16007219, 20126606, 7913781)
- Doxazosin binds to and results in decreased activity of ADRA1B protein (PMID 20126606, 7913781)
- Doxazosin binds to and results in decreased activity of ADRA1D protein (PMID 20126606)

Effects on cell and tissue processes:
- Doxazosin results in increased apoptotic process, in Prostate, Cells (PMID 12515754)
